MNXR100955: Alpha N arabinofuranosidase

Reaction: alpha-L-arabinan + 3 H2O = 3 aldehydo-L-arabinose
Not balanced or not checked.

The same reaction in each source database:
- BiGG LAAF (Alpha N arabinofuranosidase): 3 L-Arabinose = 3 H2O H2O + Alpha L Arabinan C15H24O12
